PARVB
Organism: Homo sapiens
Identifier: Q9HBI1
Protein name: Beta-parvin

Regulation collected from pathway and interaction resources:
- ILK (Scaffold protein ILK) activates PARVB [Adhesome, HINT, HPRD, IntAct, KEGG, PhosphoPoint, SIGNOR, SPIKE, Wang; PMID 10592173, 11402068, 15467740, 17353931, 18325335, 19798050, 23612611, 26496610, 32707033, 33961781, 35271311, 15159419, 17145710]
- AR (Androgen receptor) regulates transcription of PARVB [HTRIdb; PMID 20610535]
- HIF1A (Hypoxia-inducible factor 1-alpha) regulates transcription of PARVB [HTRIdb, JASPAR, PAZAR, DoRothEA confidence C; PMID 19828020]
- RUNX1 (Runt-related transcription factor 1) regulates transcription of PARVB [PAZAR, ReMap, DoRothEA confidence B; PMID 20019798]
- Binding partners, no direction known: ACTB [Adhesome, KEGG, Wang; PMID 10592173]; ACTN1 [Adhesome, Wang; PMID 15159419]; ARHGEF6 [Adhesome, HINT, HPRD, Wang; PMID 12499396, 18325335, 15897874]; ARHGEF7 [Adhesome, Wang; PMID 18325335, 24035453]; PXN [HINT, KEGG; PMID 22869380]

Intercellular roles and location: intracellular, intracellular intercellular related, plasma membrane, transmembrane